Organism: Paracoccidioides lutzii (strain ATCC MYA-826 / Pb01) (Paracoccidioides brasiliensis)

Sub-pathway: AMP from IMP
Step 1 of 2: Adenylosuccinate synthetase, gene PAAG_02170, UniProt C1GUH5, EC 6.3.4.4
  IMP + L-aspartate + GTP = N(6)-(1,2-dicarboxyethyl)-AMP + GDP + phosphate + 2 H(+) [RHEA:15753]
  Cofactors: Mg(2+)
  Location: Cytoplasm
  Function: Plays an important role in the de novo pathway and in the salvage pathway of purine nucleotide biosynthesis. Catalyzes the first committed step in the biosynthesis of AMP from IMP (By similarity).
  Evidence for the pathway: by sequence model

Pathway: AMP biosynthesis via de novo pathway (purine metabolism) in Paracoccidioides lutzii (strain ATCC MYA-826 / Pb01) (Paracoccidioides brasiliensis).
